Automatic matches of the figure's words to Homo sapiens gene names (unchecked): TRAF1, AR, FYN, RNF34, PTEN, BRCA1, BAG3, ASL, ENSA, DIABLO, NGF, TGFB1, MCL1, BCL2, FASLG, SNAI2, EN1, TIMP3, FAS, IL7, SIL1, BMP4, LGALS3, TNF

Caption: Associative gene network describing interactions between three central genes/proteins of the extrinsic apoptotic signaling pathway biological process. The label of each vertex has the name of the gene or protein as well as the code of the tissue in which this gene/protein is expressed (L - lymph node, En - endometrium, Em - embryo, R - retina, Sn - substantia nigra)
Paper: A new version of the ANDSystem tool for automatic extraction of knowledge from scientific publications with expanded functionality for reconstruction of associative gene networks by considering tissue-specific gene expression. Vladimir A. Ivanisenko, et al. BMC Bioinformatics. 2019;20(Suppl 1):34. PMC6362586, F4
Pathway figure: Associative gene network describing interactions between three central genes/proteins of the extrinsic apoptotic signaling pathway biological process
